High agonist sensitivity (CHRNA2)2:(CHRNB2)3 nAChR activated by nicotine. (Human)
Organism: Homo sapiens
Type: Gene Ontology causal activity model
Gene products: CHRNA2, CHRNB2

Activities:
1. acetylcholine-gated monoatomic cation-selective channel activity, enabled by acetylcholine-gated channel complex (made of CHRNA2, CHRNB2) [direct assay: PMID 24467848]
   cation (located in extracellular region) => cation (located in cytoplasm) [PMID 24467848]
   occurs in: synapse [PMID 24467848]
   part of: acetylcholine receptor signaling pathway [PMID 24467848]
   small-molecule activator (+): nicotine